OptFlux repository model iWV1314: Flavonoid Biosynthesis
Organism: an organism that the file does not name
14 reactions and 11 genes.

1. Phenylalanine ammonia-lyase, EC 4.3.1.5
   L-tyrosine_C9H11NO3 -> trans-4-coumarate_C9H8O3 + NH3_H3N  (cytosol)
   Genes: AO090005000532

2. 4-coumarate-CoA ligase, EC 6.2.1.12
   trans-4-coumarate_C9H8O3 + ATP_C10H16N5O13P3 + coenzyme A_C21H36N7O16P3S -> AMP_C10H14N5O7P + diphosphate_H4O7P2 + 4-coumaroyl-CoA_C30H42N7O18P3S  (cytosol)
   Genes: AO090120000376

3. Naringenin-chalcone synthase, EC 2.3.1.74
   3 malonyl-CoA_C24H38N7O19P3S + 4-coumaroyl-CoA_C30H42N7O18P3S -> 4 coenzyme A_C21H36N7O16P3S + 2',4,4',6'-tetrahydroxychalcone_C15H12O5 + 3 CO2_CO2  (cytosol)
   Genes: AO090124000040

4. 4-coumarate-CoA ligase, EC 6.2.1.12
   trans-4-coumarate_C9H8O3 + ATP_C10H16N5O13P3 + coenzyme A_C21H36N7O16P3S -> AMP_C10H14N5O7P + diphosphate_H4O7P2 + 4-coumaroyl-CoA_C30H42N7O18P3S  (cytosol)
   Genes: AO090102000033

5. Naringenin-chalcone synthase, EC 2.3.1.74
   3 malonyl-CoA_C24H38N7O19P3S + 4-coumaroyl-CoA_C30H42N7O18P3S -> 4 coenzyme A_C21H36N7O16P3S + 2',4,4',6'-tetrahydroxychalcone_C15H12O5 + 3 CO2_CO2  (cytosol)
   Genes: AO090701000566

6. 4-coumarate-CoA ligase, EC 6.2.1.12
   trans-4-coumarate_C9H8O3 + ATP_C10H16N5O13P3 + coenzyme A_C21H36N7O16P3S -> AMP_C10H14N5O7P + diphosphate_H4O7P2 + 4-coumaroyl-CoA_C30H42N7O18P3S  (cytosol)
   Genes: AO090102000165

7. Chalcone isomerase, EC 5.5.1.6
   2',4,4',6'-tetrahydroxychalcone_C15H12O5 -> naringenin_C15H12O5  (cytosol)

8. 2-hydroxyisoflavone reductase, EC 1.3.1.45
   naringenin_C15H12O5 -> vestine  (cytosol)
   Genes: AO090166000121

9. 2-hydroxyisoflavone reductase, EC 1.3.1.45
   naringenin_C15H12O5 -> ferreirin_C16H14O6  (cytosol)
   Genes: AO090166000121

10. Flavonoid 3-monooxygenase, EC 1.14.13.21
   oxygen + naringenin_C15H12O5 + NADPH_C21H30N7O17P3 -> H2O_H2O + eriodictyol_C15H12O6 + NADP(+)_C21H28N7O17P3  (cytosol)
   Genes: AO090005001560

11. Phenylalanine ammonia-lyase, EC 4.3.1.5
   L-tyrosine_C9H11NO3 -> trans-4-coumarate_C9H8O3 + NH3_H3N  (cytosol)
   Genes: AO090011000788

12. Phenylalanine ammonia-lyase, EC 4.3.1.5
   L-tyrosine_C9H11NO3 -> trans-4-coumarate_C9H8O3 + NH3_H3N  (cytosol)
   Genes: AO090701000601

13. Phenylalanine ammonia-lyase, EC 4.3.1.5
   L-tyrosine_C9H11NO3 -> trans-4-coumarate_C9H8O3 + NH3_H3N  (cytosol)
   Genes: AO090026000586

14. Cinnamate 4-hydroxylase, EC 1.14.13.11
   oxygen + cinnamate_C9H8O2 + NADPH_C21H30N7O17P3 -> H2O_H2O + trans-4-coumarate_C9H8O3 + NADP(+)_C21H28N7O17P3  (cytosol)